Late complement pathway defects
KEGG disease H00103
Category: Primary immunodeficiency

Late complement component (the final common pathway C5b-C9 components) deficiencies (LCCDs) are all inherited in an autosomal recessive manner. In all cases, homozygous recessive patients have greatly reduced levels of the respective complement component. Generally, patients with deficiencies of C5, C6, C7, or C8 are particularly susceptible to systemic infections with Neisseria meningitidies and N. gonorrhoeae. Infections are rarely fulminant but are often recurrent and frequently involve unusual serotypes of the organism.

## Genes
- (C5D) C5 (complement C5)
- (C6D) C6 (complement C6)
- (C7D) C7 (complement C7)
- (C8D1) C8A (complement C8 alpha chain)
- (C8D2) C8B (complement C8 beta chain)
- (C9D) C9 (complement C9)
- C8G (complement C8 gamma chain)

## Pathways
- Complement and coagulation cascades (hsa04610)

## Networks
- Complement cascade (nt06513)

## Parent group
- Disorders of innate immunity
- Primary immunodeficiency disease

## Subgroups
- C5 deficiency
- C6 deficiency
- C7 deficiency
- C8 deficiency
- C9 deficiency

## Classification
- Human diseases in ICD-11 classification > 04 Diseases of the immune system > Primary immunodeficiencies > 4A00  Primary immunodeficiencies due to disorders of innate immunity
- Pathway-based classification of diseases > Immune system > nt06513  Complement cascade

## Cross-references
- ICD-11: 4A00.11
- MeSH: D000081208 C537005 C567307 C566443
- OMIM: 609536 612446 610102 613790 613789 613825

## References
- Pettigrew HD et al. Clinical significance of complement deficiencies. Ann N Y Acad Sci 1173:108-23 (2009) doi:10.1111/j.1749-6632.2009.04633.x
- Kumar A et al. Current perspectives on primary immunodeficiency diseases. Clin Dev Immunol 13:223-59 (2006) doi:10.1080/17402520600800705
- Geha RS et al. Primary immunodeficiency diseases: an update from the International Union of Immunological Societies Primary Immunodeficiency Diseases Classification Committee. J Allergy Clin Immunol 120:776-94 (2007) doi:10.1016/j.jaci.2007.08.053
- Wang X et al. Inherited human complement C5 deficiency. Nonsense mutations in exons 1 (Gln1 to Stop) and 36 (Arg1458 to Stop) and compound heterozygosity in three African-American families. J Immunol 154:5464-71 (1995) PMID:7730648 [C5]
- Nishizaka H et al. Molecular bases for inherited human complement component C6 deficiency in two unrelated individuals. J Immunol 156:2309-15 (1996) PMID:8690922 [C6]
- Nishizaka H et al. Genetic bases of human complement C7 deficiency. J Immunol 157:4239-43 (1996) PMID:8892662 [C7]
- Kojima T et al. Genetic basis of human complement C8 alpha-gamma deficiency. J Immunol 161:3762-6 (1998) PMID:9759902 [C8A]
- Kaufmann T et al. Genetic basis of human complement C8 beta deficiency. J Immunol 150:4943-7 (1993) PMID:8098723 [C8B]
- Witzel-Schlomp K et al. The human complement C9 gene: identification of two mutations causing deficiency and revision of the gene structure. J Immunol 158:5043-9 (1997) PMID:9144525 [C9]
